Nfil3: innate immunity interactions
Curated in InnateDB. Organism: Mus musculus.

Nfil3 interacts with Id2 (physical association; Id2 dna). chromatin immunoprecipitation assay, common lymphoid progenitor, bone marrow, PMID 25801035
Nfil3 interacts with Il10 (transcriptional regulation; Il10 dna). chromatin immunoprecipitation assay, T cell, PMID 21460847
Nfil3 interacts with Il12b (transcriptional regulation; Il12b dna). chromatin immunoprecipitation assay, macrophage, bone marrow, PMID 21383239
Nfil3 interacts with Il13 (transcriptional regulation; Il13 dna). chromatin immunoprecipitation assay, T cell, PMID 21460847
Nfil3 interacts with Stat3 (physical association; Nfil3 dna). chromatin immunoprecipitation assays, fibroblast, embryonic fibroblast cell line, PMID 19282476
Nfil3 interacts with Tox (physical association). chromatin immunoprecipitation assay, T cell, T-cell lymphoma cell, PMID 25310240
Stat4 interacts with Nfil3 (transcriptional regulation; Nfil3 dna). chromatin immunoprecipitation array, CD4-positive helper T cell, PMID 19710469
Tet2 interacts with Nfil3 (physical association). coimmunoprecipitation, dendritic cell, bone marrow, PMID 26287468